Ortholog: O-antigen biosynthesis alpha-1,2-mannosyltransferase
KEGG ortholog K24658
Symbol: wbdA
EC: 2.4.1.371, 2.4.1.-

Pathways
- O-Antigen repeat unit biosynthesis (map00542)

Functional classification
- KEGG Orthology (KO) > Brite Hierarchies > Protein families: metabolism > Lipopolysaccharide biosynthesis proteins
- Enzymes > 2. Transferases > 2.4  Glycosyltransferases > 2.4.1  Hexosyltransferases > 2.4.1.371  polymannosyl GlcNAc-diphospho-ditrans,octacis-undecaprenol 2,3-alpha-mannosylpolymerase
- Lipopolysaccharide biosynthesis proteins > O-antigen repeat unit

Cross-references
- COG: COG0438

References
- Greenfield LK et al. Biosynthesis of the polymannose lipopolysaccharide O-antigens from Escherichia coli serotypes O8 and O9a requires a unique combination of single- and multiple-active site mannosyltransferases. J Biol Chem 287:35078-91 (2012) doi:10.1074/jbc.M112.401000
